Mononuclear Phagocyte System in Homeostasis and Disease: A Role for Heme Oxygenase-1
The Mononuclear Phagocyte System in Homeostasis and Disease: A Role for Heme Oxygenase-1. Travis D. Hull, et al. Antioxid Redox Signal. 2014 Apr 10;20(11):1770-1788. PMC3961794, FIG. 2.

Mechanisms of substrate acquisition for HO-1 in macrophages and monocytes. Hemoglobin (Hb) released by erythrocyte lysis is rapidly bound by the acute-phase protein, haptoglobin (Hp). Free extracellular heme is bound by the acute-phase protein, hemopexin (Hx). The Hp:Hb and Hx:heme complexes bind to the CD163 and CD91 surface receptors, respectively, and are internalized by receptor-mediated endocytosis. The mechanism of myoglobin (Mb) clearance is currently unknown and may involve either a cell surface receptor such as CD163 or Hx-mediated clearance of heme after it is liberated from Mb by oxidation. In the early endosome, the CD163 or CD91 receptor is recycled to the cell membrane. In the late endosome, Hp and Hx and the globin chain of Hb are degraded, liberating the heme molecule. Heme is transported to the cytosol by HRG1 (or HCP-1 if it is liberated in the early endosome) for degradation by HO-1, producing equimolar quantities of CO, Fe2+, and biliverdin. CO has anti-inflammatory properties. Due to its ferroxidase activity, ferritin oxidizes ferrous iron (Fe2+) to ferric iron (Fe3+) for safe storage. Iron can also be exported from the cell by ferroportin. Biliverdin is rapidly converted to bilirubin, a potent antioxidant, by the enzyme biliverdin reductase. As depicted, this pathway is subject to control by immunological mediators such as cytokines and TLR receptor agonists (see text for discussion). CO, carbon monoxide; Hx:heme, hemopexin complexed with heme.
